MetaCyc pathway: 3-phenylpropanoate and 3-(3-hydroxyphenyl)propanoate degradation to 2-hydroxypentadienoate

6 reactions in ModelSEED biochemistry, ordered through shared intermediates.

1. rxn04597 | 3-phenylpropanoate,NADH:oxygen oxidoreductase (2,3-hydroxylating) | NADH + O2 + H+ + Phenylpropanoate => NAD + cis-3-(3-carboxyethyl)-3,5-cyclohexadiene-1,2-diol | EC 1.14.12.19
2. rxn04599 | 3-(cis-5,6-dihydroxycyclohexa-1,3-dien-1-yl)propanoate:NAD+ oxidoreductase | NAD + cis-3-(3-carboxyethyl)-3,5-cyclohexadiene-1,2-diol => NADH + H+ + 2,3-Dihydroxyphenylpropanoate | EC 1.3.1.87
3. rxn03038 | R04376 | O2 + 2,3-Dihydroxyphenylpropanoate => H+ + 2-Hydroxy-6-oxonona-2,4-diene-1,9-dioate | EC 1.13.11.16
4. rxn01895 | 2-Hydroxy-6-oxonona-2,4-diene-1,9-dioate succinylhydrolase | H2O + 2-Hydroxy-6-oxonona-2,4-diene-1,9-dioate => Succinate + H+ + Oxopent-4-enoate | EC 3.7.1.-, 3.7.1.14; dG'0 -12.7 +/- 0.7 kcal/mol (eQuilibrator)
5. rxn04601 | 3-(3-hydroxyphenyl)propanoate,NADH:oxygen oxidoreductase (2-hydroxylating) | NADH + O2 + H+ + Dihydro-3-coumaric acid => H2O + NAD + 2,3-Dihydroxyphenylpropanoate | EC 1.14.13.127
6. rxn44734 | unnamed reaction | H2O + 2-Hydroxy-6-oxonona-2,4-diene-1,9-dioate => Succinate + H+ + (2Z)-2-hydroxypenta-2,4-dienoate | dG'0 -12.7 +/- 0.7 kcal/mol (eQuilibrator)

Classes: Phenolic Compound Degradation; Aromatic Compound Degradation; Degradation/Utilization/Assimilation

Contained in: 3-phenylpropanoate and 3-(3-hydroxyphenyl)propanoate degradation